A Novel High-Throughput 1536-well Notch1 Gamma-Secretase AlphaLISA Assay
A Novel High-Throughput 1536-well Notch1 γ-Secretase AlphaLISA Assay. De-ming Chau, et al. Comb Chem High Throughput Screen. ;16(6):415-424. PMC3664143, F1

(A) Notch receptor is activated by the binding of Notch ligands expressed on adjacent cells resulting in the cleavage of Notch by metalloprotease ADAM10 or ADAM17, followed by γ-secretase. γ-Secretase cleaves Notch to produce NICD, which translocates into the nucleus to activate gene transcription. (B) Notch1 fragment is cloned between maltose binding protein gene (MBP) and Avi-tag. The construct is induced with IPTG in the presence of exogenous biotin. MBP-tagged and biotinylated N1-Sb1 is affinity purified and the MBP-tag is removed with thrombin cleavage to generate biotinylated N1-Sb1. (C) N1-Sb1 is cleaved by solubilized γ-secretase at the S3 site to produce cleaved-N1-Sb1 (cN1-Sb1). SM320 binds to the N-terminal of cN1-Sb1. Protein A-acceptor beads interacts with SM320 while streptavidin-donor beads bind to the biotin-tag on cN1-Sb1. This multi-entities interaction brings the AlphaLISA donor and acceptor beads into close proximity that allows for the generation and detection of AlphaLISA signal.

Text mining of the figure suggests these Homo sapiens genes: MBP, ADAM10, ADAM17
